Increase, Endoplasmic reticulum stress leads to Increase, Apoptosis
Key event relationship 2643, AOP-Wiki
Upstream event: Increase, Endoplasmic reticulum stress
Downstream event: Increase, Apoptosis

Part of:
- Kidney failure induced by inhibition of mitochondrial electron transfer chain through apoptosis, inflammation and oxidative stress pathways (AOP 447)